Category: Pure Gonadal Dysgenesis, 46, XX
Organism: Homo sapiens
Source: DisGeNet, disease

Members (6):
- BMP15, FSHR, NR5A1, NUP107, PSMC3IP, SPIDR